MNXR111288: R07695

Reaction: salicylate (MNXM730078) = naphthalene-2,3-diol (MNXM7583)
Not balanced or not checked.

The same reaction in each source database:
- KEGG R07695: 2,3-Dihydroxynaphthalene <=> Salicylate
- ModelSEED rxn07509 (R07695): 2,3-Dihydroxynaphthalene = SALC
